Equation: (2E)-geraniol + NADP(+) = (2E)-geranial + NADPH + H(+)
Participants:
- (2E)-geraniol [geraniol]: CHEBI:17447; formula C10H18O, charge 0; SMILES CC(C)=CCC/C(C)=C/CO
- NADP(+) [NADP(3−)]: CHEBI:58349; formula C21H25N7O17P3, charge -3; SMILES NC(=O)c1ccc[n+]([C@@H]2O[C@H](COP(=O)([O-])OP(=O)([O-])OC[C@H]3O[C@@H](n4cnc5c(N)ncnc54)[C@H](OP(=O)([O-])[O-])[C@@H]3O)[C@@H](O)[C@H]2O)c1
- (2E)-geranial [geranial]: CHEBI:16980; formula C10H16O, charge 0; SMILES CC(C)=CCC/C(C)=C/C=O
- NADPH [NADPH(4−)]: CHEBI:57783; formula C21H26N7O17P3, charge -4; SMILES NC(=O)C1=CN([C@@H]2O[C@H](COP(=O)([O-])OP(=O)([O-])OC[C@H]3O[C@@H](n4cnc5c(N)ncnc54)[C@H](OP(=O)([O-])[O-])[C@@H]3O)[C@@H](O)[C@H]2O)C=CC1
- H(+) [hydron]: CHEBI:15378; formula H, charge 1; SMILES [H+]
Reaction SMILES (left to right): CC(C)=CCC/C(C)=C/CO.NC(=O)C1=CC=C[N+]([C@@H]2O[C@H](COP(=O)([O-])OP(=O)([O-])OC[C@H]3O[C@@H](N4C=NC5=C4N=CN=C5N)[C@H](OP(=O)([O-])[O-])[C@@H]3O)[C@@H](O)[C@H]2O)=C1>>CC(C)=CCC/C(C)=C/C=O.NC(=O)C1=CN([C@@H]2O[C@H](COP(=O)([O-])OP(=O)([O-])OC[C@H]3O[C@@H](N4C=NC5=C4N=CN=C5N)[C@H](OP(=O)([O-])[O-])[C@@H]3O)[C@@H](O)[C@H]2O)C=CC1.[H+]
Status: approved, chemically balanced.
Specific form of: a primary alcohol + NADP(+) = an aldehyde + NADPH + H(+) (RHEA:15937)

Enzymes curated in Swiss-Prot (1 proteins, 1 organisms):
- Ocimum basilicum (Sweet basil): GEDH1 (Q2KNL6)

Literature: PMID:11743782, PMID:18422649, PMID:16150417

Enzyme classification: EC 1.1.1.183, geraniol dehydrogenase (NADP(+))
Gene Ontology function: GO:0047924 geraniol dehydrogenase activity
Cross-references: MetaCyc GERANIOL-DEHYDROGENASE-RXN; KEGG R03581
Rhea entry RHEA:14521.
